L-Lysine exchange in an organism that the file does not name
Subsystem of OptFlux repository model iAK692, a genome-scale metabolic model of an organism that the file does not name. It holds 2 reactions.

- L-lysine [cytosol] ⇌ L-lysine [extra_organism]. L-lysine transport via diffusion (extracellular to periplasm), no gene assigned. Closed in the default model.
Boundary reactions, extra_organism, closed by default: L-lysine.